Small-peptides (cpd28180) in ModelSEED biochemistry

Synonyms: a small peptide

MetaCyc Small-peptides

Formed in:
- Large-peptides <=> Small-peptides (rxn21488)
- H2O + Large-peptides <=> 2 Small-peptides (rxn46153)
Consumed in:
- Small-peptides <=> DIPEPTIDES (rxn21489)
- H2O + Small-peptides <=> 2 DIPEPTIDES (rxn40599, EC 3.4.11.-)